Type: protein
Organism: Homo sapiens

Curated causal relations that act on it:
- TBK1 (Serine/threonine-protein kinase TBK1) down-regulates the activity of [this protein] by phosphorylation.
  Evidence (PMID 21270402; Homo sapiens): We have identified that TBK1 may target and phosphorylate [this protein], a structural component of ESCRT-I complex, and serve as a ratelimiting factor in the control of PTAP-dependent (HIV-1, MLV/p6, and EIAV/PTAP), but not PPPY-dependent (MLV, EIAV/PPPY) retrovirus budding, independent of its role in IFN-I signaling.

Regulated entity: VPS37C
Identifier: A5D8V6
Protein name: Vacuolar protein sorting-associated protein 37C